1,6-Anhydro-N-acetyl-beta-muramate
KEGG compound C19769

Properties
- Formula: C11H17NO7
- Exact mass: 275.1005
- Mol weight: 275.25

Reactions
- ATP + 1,6-Anhydro-N-acetyl-beta-muramate + H2O <=> ADP + N-Acetyl-beta-muramate 6-phosphate (R09640, EC 2.7.1.170)
- ATP + 1,6-Anhydro-N-acetyl-beta-muramate + H2O <=> ADP + N-Acetylmuramic acid 6-phosphate (R12755, EC 2.7.1.170)

Pathways
- Amino sugar and nucleotide sugar metabolism (map00520)
- Metabolic pathways (map01100)
- Biosynthesis of nucleotide sugars (map01250)

Modules
- UDP-MurNAc biosynthesis, anhMurNAc => UDP-MurNAc (M00996)

Cross-references
- PubChem: 135626236
- PDB-CCD: AH0[PDBj]
